Organism: Homo sapiens

Regulation collected from pathway and interaction resources:
1. Binding partners, no direction known: NAALAD2 [HINT, HuRI; PMID 33961781]

Intercellular roles and location: intracellular, transmembrane

Target: SPCS1
Identifier: Q9Y6A9
Protein name: Signal peptidase complex subunit 1